RGSL1 (Homo sapiens): relations recorded in Comparative Toxicogenomics Database
This database curates links between chemicals and genes. Its gene-to-gene pairs are inferred by rule, often only because both genes are linked to the same chemical, so the cited papers may not show a direct effect.

RGSL1 is affected by Arsenic [PMID 25304211]; CGP 52608 [PMID 28238834]; aflatoxin B1 [PMID 27153756]; benzo[a]pyrene [PMID 27901495]; cadmium atom [PMID 24376830]; permethrin [PMID 37047231]; silicon dioxide [PMID 23806026].
RGSL1 is in a complex with RORA.